Organism: Streptococcus pneumoniae (strain 70585)

Member: Thymidylate synthase, gene thyA (SP70585_0728), UniProt C1C631, EC 2.1.1.45
  dUMP + (6R)-5,10-methylene-5,6,7,8-tetrahydrofolate = 7,8-dihydrofolate + dTMP [RHEA:12104]
  Location: Cytoplasm
  Evidence for the pathway: by sequence model

Pathway: dTTP biosynthesis (pyrimidine metabolism) in Streptococcus pneumoniae (strain 70585).
